# transmembrane
Organism: Homo sapiens
Source: OPM, locational category of intercellular communication

Members (46):
1. ABCB4, ANO10, AQP1, AQP10, AQP2, AQP4, AQP5, AQP7, BEST1, BSCL2, CHRM5, CLDN4, CLDN9, CNRIP1, CTNS, CYBB, DBF4B, DYSF, EBP, FXYD1, GRK1, GSDMD, ITPR3, KCNH5, MAN2B1, MCOLN1, MCOLN3, MMP3, MMP7, NCSTN, NR0B1, PANX1, PLN, PTPRR, SDC2, SLC12A2, SLC12A3, SLC12A7, SLC17A5, SLC28A3, SLC40A1, SLC6A11, SLN, SNN, STS, TMEM67